MNXR137392: Acyl-[acyl-carrier-protein] transporter, mitochondrial

Reaction: Octanoyl-ACP (MNXM728540) [side 1] = Octanoyl-ACP (MNXM728540) [side 2]
Mass and charge balanced. Transport between compartments.

The same reaction in each source database:
- ModelSEED rxn13155 (Acyl-[acyl-carrier-protein] transporter, mitochondrial; Acyl-[acyl-carrier-protein] transporter; UAcyl_4_1): Octanoyl-ACP [inside] = Octanoyl-ACP [outside]
